Candidate Homo sapiens genes, from OCR of the figure and alias matching: CCR2, S1PR2, CCL2, BDNF, HMGB1

Caption: Extracellular vesicles from L. paracasei (LC-EV) reverse the activation of the pathways by which neuroinflammation enhances GABAergic neurotransmission in the cerebellum and motor incoordination in hyperammonemic rats.Hyperammonemia-induced neuroinflammation activates the TNFR1-S1PR2-CCL2-CCR2 pathway. Increased BDNF enhances activation of TrkB in Purkinje neurons, leading to increased levels of the GABA synthesizing enzymes and GABA. Enhanced TrkB activation also increases the membrane expression of GABAA receptor subunits and KCC2. Moreover, enhanced activation of TrkB in activated astrocytes increases membrane expression of GAT3 and of NKCC1, which also contributes to enhancing extracellular GABA. This results in enhanced GABAergic neurotransmission and motor incoordination. All these changes are reversed by treatment with LC-EVs. The effects of hyperammonemia are indicated by red arrows (↑) and the effects reversed by LC-EVs by green symbol ᴓ. Reprinted with permission from Arenas et al. (2025). CCL2: C-C motif chemokine ligand 2; CCR2: CC motif chemokine receptor 2; GABA: γ-aminobutyric acid; GAT3: GABA transporter 3; KCC2: potassium chloride cotransporter 2; LC-EV: Lactobacillus paracasei BL23 extracellular vesicles; NKCC1: sodium-(potassium)-chloride cotransporter 1; S1PR2: sphingosine-1-phosphate receptor 2; TNFR1: tumor necrosis factor receptor 1; TrkB: tropomyosin receptor kinase B
Paper: Bacterial extracellular vesicles in the brain: Pathological effects and therapeutic possibilities. Yaiza M. Arenas, et al. Neural Regen Res. 2026 Jun;21(6). PMC13211797, F3
Pathway figure: Extracellular vesicles from L
